Curated chemical-gene interactions, Comparative Toxicogenomics Database
Organism: Homo sapiens

Interactions in context:
- the compound promotes the reaction [ifenprodil results in decreased activity of KCNH2 protein] (PMID 17460149)

Compound: SM 21 (MeSH C107044)
